A biochemical reaction

Equation:
Phosphonoacetaldehyde + NAD+ + H2O <=> Phosphonoacetate + NADH + H+

Compounds:
  H2O (C00001, H2O)
  NAD+ (C00003, C21H28N7O14P2)
  NADH (C00004, C21H29N7O14P2)
  H+ (C00080, H)
  Phosphonoacetaldehyde (C03167, C2H5O4P)
  Phosphonoacetate (C05682, C2H5O5P)

Substrate-product pairs:
  Phosphonoacetaldehyde / Phosphonoacetate (RC00080)

Pathways:
  Phosphonate and phosphinate metabolism (map00440)
  Metabolic pathways (map01100)
  Microbial metabolism in diverse environments (map01120)

This reaction is phosphonoacetaldehyde:NAD+ oxidoreductase.
KEGG reaction R04251

Enzymes:
  (EC 1.2.1.-)

Orthologs:
  phosphonoacetaldehyde dehydrogenase (phnY, K00206)

Cross-references:
  RHEA: 58155
